Pathway figure: Degradation pathway of RB5 by strain gh32
Paper: Elucidating the Multi-Enzymatic Mechanism of Bacterial Decolorization of Azo and Indigoid Dyes: An Integrated Study of Degradation Pathways and Molecular Docking. Chunlei Wang, et al. Int J Mol Sci. 2026 Apr;27(7). PMC13073463, F3

Caption: Degradation pathway of RB5 by strain gh32. The m/z values shown in the figure are theoretical values. AZR: azo reductase
